Phosphatidylethanolamine biosynthesis in Acinetobacter baumannii (strain ACICU)

Class: Phospholipid metabolism

Sub-pathway: phosphatidylethanolamine from CDP-diacylglycerol
Step 2 of 2: Phosphatidylserine decarboxylase proenzyme, gene psd (ACICU_03578), UniProt B2I1N9, EC 4.1.1.65
  a 1,2-diacyl-sn-glycero-3-phospho-L-serine + H(+) = a 1,2-diacyl-sn-glycero-3-phosphoethanolamine + CO2 [RHEA:20828]
  Cofactors: pyruvate
  Location: Cell membrane; Peripheral membrane protein
  Function: Catalyzes the formation of phosphatidylethanolamine (PtdEtn) from phosphatidylserine (PtdSer).
  Evidence for the pathway: by sequence model
